A KEGG ortholog group

Reactions catalysed:
  Premithramycin B + NADPH + H+ + Oxygen <=> Mithramycin DK + NADP+ + CO2 (R09353)

Pathways:
  Biosynthesis of type II polyketide products (map01057)
  Metabolic pathways (map01100)
  Biosynthesis of secondary metabolites (map01110)

Modules:
  Mithramycin biosynthesis, 4-demethylpremithramycinone => mithramycin (M00782)

Functional classification:
  KEGG Orthology (KO) > Brite Hierarchies > Protein families: metabolism > Polyketide biosynthesis proteins
  Polyketide biosynthesis proteins > Polyketide tailoring proteins > Oxygenase

This ortholog is monooxygenase.
KEGG ortholog K15966
Symbol: mtmOIV
EC: 1.14.13.-

References:
  Gibson M et al. Characterization of kinetics and products of the Baeyer-Villiger oxygenase MtmOIV, the key enzyme of the biosynthetic pathway toward the natural product anticancer drug mithramycin from Streptomyces argillaceus. J Am Chem Soc 127:17594-5 (2005) doi:10.1021/ja055750t
  Rodriguez D et al. Purification and characterization of a monooxygenase involved in the biosynthetic pathway of the antitumor drug mithramycin. J Bacteriol 185:3962-5 (2003) doi:10.1128/JB.185.13.3962-3965.2003
